# TnrA regulon

Organism: Paenibacillus sp. JDR-2
Source: RegPrecise 3
Regulator type: Transcription factor
Regulation mode: repressor (activator)
Size: 71 genes in 16 operons
Method: comparative genomics reconstruction; positions are relative to the first gene's start codon

Regulated operons:
- appA. Site: GGTGAGAAAATGTTACA at -255 (score 4.6). Genes: appA (Pjdr2_4828): Oligopeptide ABC transporter (substrate-binding).
- glnQ-glnH-glnM-glnP. Site: TGTTATCTAACCTAACA at -63 (score 4.7). Genes: glnQ (Pjdr2_2874): Glutamine transport ATP-binding protein GlnQ (TC 3.A.1.3.2); glnH (Pjdr2_2875): Glutamine ABC transporter, periplasmic glutamine-binding protein (TC 3.A.1.3.2); glnM (Pjdr2_2876): Glutamine transport system permease protein GlnP (TC 3.A.1.3.2); glnP (Pjdr2_2877): Glutamine transport system permease protein GlnP (TC 3.A.1.3.2).
- nasD-nasE. Sites: TGTTATTATATATAACA at -310 (score 5); TGTCAAGTATGTTGACA at -249 (score 4). Genes: nasD (Pjdr2_5917): Nitrite reductase [NAD(P)H] large subunit (EC 1.7.1.4); nasE (Pjdr2_5916): Nitrite reductase [NAD(P)H] small subunit (EC 1.7.1.4).
- Pjdr2_2174-nasB-nasC-Pjdr2_2177-Pjdr2_2178. Sites: TGTCAATAAACTTAACA at -223 (score 4); TGTGACCTATATTGACA at -159 (score 4). Genes: Pjdr2_2174: Molybdenum cofactor synthesis domain protein; nasB (Pjdr2_2175): Nitrite reductase [NAD(P)H] large subunit (EC 1.7.1.4); nasC (Pjdr2_2176): Assimilatory nitrate reductase large subunit (EC:1.7.99.4); Pjdr2_2177: Formate dehydrogenase family accessory protein; Pjdr2_2178: Molybdopterin-guanine dinucleotide biosynthesis protein B.
- nrgA-Pjdr2_2142-dpo3. Sites: TGTGAAAAAACTTAACA at -159 (score 4.2); TGTTAGTAAACATCACA at -34 (score 4.5). Genes: nrgA (Pjdr2_2141): Ammonium transporter; Pjdr2_2142: Predicted nucleotidyltransferase DUF294 family; dpo3 (Pjdr2_2143): DNA polymerase III, epsilon subunit.
- oppA-oppB-oppC-oppD-oppF. Site: TGGTATATTAATTAACA at -183 (score 4.4). Genes: oppA (Pjdr2_5833): Oligopeptide ABC transporter (binding lipoprotein); oppB (Pjdr2_5832): Oligopeptide ABC transporter (permease); oppC (Pjdr2_5831): Oligopeptide ABC transporter (permease); oppD (Pjdr2_5830): Oligopeptide ABC transporter (ATP-binding protein); oppF (Pjdr2_5829): Oligopeptide ABC transporter (ATP-binding protein).
- Pjdr2_3327-Pjdr2_3326-pucA-pucB. Site: TGTTATATAAAGTAACA at -55 (score 4.9). Genes: Pjdr2_3327: Hypothetical protein; Pjdr2_3326: N-ethylammeline chlorohydrolase; pucA (Pjdr2_3325): Xanthine dehydrogenase subunit A; pucB (Pjdr2_3324): Xanthine dehydrogenase.
- Pjdr2_3323-Pjdr2_3322-Pjdr2_3321-Pjdr2_3320-pucC-pucD-Pjdr2_3317-Pjdr2_3316-pucL-pucM-pucH-pucF-pucG. Sites: TGTGATCTATTGTTACG at -179 (score 4.1); TGTAAGATATATTGACG at -96 (score 4.3). Genes: Pjdr2_3323: Basic membrane lipoprotein; Pjdr2_3322: ABC transporter related; Pjdr2_3321: Inner-membrane translocator; Pjdr2_3320: Inner-membrane translocator; pucC (Pjdr2_3319): Xanthine dehydrogenase, FAD binding subunit (EC 1.17.1.4); pucD (Pjdr2_3318): Xanthine dehydrogenase, molybdenum binding subunit (EC 1.17.1.4); Pjdr2_3317: (2Fe-2S)-binding domain protein; Pjdr2_3316: Uricase (EC 1.7.3.3); pucL (Pjdr2_3315): 2-oxo-4-hydroxy-4-carboxy-5-ureidoimidazoline decarboxylase (EC 4.1.1.n1) / Uricase (EC 1.7.3.3); pucM (Pjdr2_3314): 5-hydroxyisourate hydrolase; pucH (Pjdr2_3313): Allantoinase (EC 3.5.2.5); pucF (Pjdr2_3312): Allantoate amidohydrolase (EC 3.5.3.9); pucG (Pjdr2_3311): Serine--pyruvate aminotransferase (EC 2.6.1.51) / L-alanine:glyoxylate aminotransferase (EC 2.6.1.44).
- Pjdr2_3622-Pjdr2_3621-Pjdr2_3620-Pjdr2_3619-Pjdr2_3618-Pjdr2_3617. Sites: TGTTATGAAATGTAACA at -169 (score 4.9); AGTTAACAAATGTGACA at -31 (score 3.9). Genes: Pjdr2_3622: Cytosine deaminase (EC 3.5.4.1); Pjdr2_3621: Extracellular ligand-binding receptor; Pjdr2_3620: Inner-membrane translocator; Pjdr2_3619: ABC transporter related; Pjdr2_3618: ABC transporter related; Pjdr2_3617: Cytosine deaminase (EC 3.5.4.1).
- Pjdr2_6138-Pjdr2_6137-Pjdr2_6136-Pjdr2_6135-Pjdr2_6134-Pjdr2_6133-Pjdr2_6132-Pjdr2_6131. Site: TGTTATCTATTCTAACA at -47 (score 5.1). Genes: Pjdr2_6138: Creatininase; Pjdr2_6137: Nitrate/sulfonate/bicarbonate ABC transporter ATP-binding protein; Pjdr2_6136: FAD linked oxidase domain protein; Pjdr2_6135: Nitrate/sulfonate/bicarbonate ABC transporter permease; Pjdr2_6134: Cytosine deaminase (EC 3.5.4.1); Pjdr2_6133: Nitrate/sulfonate/bicarbonate ABC transporter substrate-binding protein; Pjdr2_6132: Flavoprotein; Pjdr2_6131: Cytosine deaminase (EC 3.5.4.1).
- thyB-dfrA. Site: TGATATAAAAAGTGACA at -11 (score 4.5). Genes: thyB (Pjdr2_2655): Thymidylate synthase (EC 2.1.1.45); dfrA (Pjdr2_2656): Dihydrofolate reductase (EC 1.5.1.3).
- tnrA. Sites: TGTTAGATAATCTAACA at -302 (score 5.7); TGTTAGAAAACATTACA at -41 (score 5). Genes: tnrA (Pjdr2_5154): Transcriptional regulator of nitrogen assimilation, MerR family.
- urtA-urtB-urtC-utrD-urtE. Sites: TCTTATATTTTCTTTCA at -286 (score 4.2); TGTCATGTATATTGACG at -113 (score 3.9). Genes: urtA (Pjdr2_0557): Urea ABC transporter, urea binding protein; urtB (Pjdr2_0558): Urea ABC transporter, permease protein UrtB; urtC (Pjdr2_0559): Urea ABC transporter, permease protein UrtC; utrD (Pjdr2_0560): Urea ABC transporter, ATPase protein UrtD; urtE (Pjdr2_0561): Urea ABC transporter, ATPase protein UrtE.
- ureA-ureB-ureC-ureF-ureG-ureD. Site: TGTCATATTACCTAACA at -84 (score 5.2). Genes: ureA (Pjdr2_4328): Urease gamma subunit (EC 3.5.1.5); ureB (Pjdr2_4327): Urease beta subunit (EC 3.5.1.5); ureC (Pjdr2_4326): Urease alpha subunit (EC 3.5.1.5); ureF (Pjdr2_4325): Urease accessory protein UreF; ureG (Pjdr2_4324): Urease accessory protein UreG; ureD (Pjdr2_4323): Urease accessory protein UreD.
- ywdK. Site: TGTAAGATTATACACAA at -39 (score 3.9). Genes: ywdK (Pjdr2_4626): Uncharacterized small membrane protein.
- ywrD-Pjdr2_5902-Pjdr2_5901-Pjdr2_5900-Pjdr2_5899. Site: GGTTAGTAAACCTGACT at -34 (score 3.6). Genes: ywrD (Pjdr2_5903): Gamma-glutamyltranspeptidase (EC 2.3.2.2); Pjdr2_5902: Putative gamma-glutamyltransferase; Pjdr2_5901: Fumarylacetoacetate (FAA) hydrolase; Pjdr2_5900: Asparaginase/glutaminase; Pjdr2_5899: Peroxiredoxin.

Biological process: Nitrogen assimilation
Effector: NrgB, ammonium uptake protein; NrgA, ammonium uptake protein; Feedback-inhibited GlnA, glutamine synthetase
Regulator family: MerR
Regulator locus tag: Pjdr2_5154
Regulog: TnrA - Bacillales
